CRYBA1 (Homo sapiens): relations recorded in Comparative Toxicogenomics Database
This database curates links between chemicals and genes. Its gene-to-gene pairs are inferred by rule, often only because both genes are linked to the same chemical, so the cited papers may not show a direct effect.

CRYBA1 has its expression controlled by NOG [PMID 27188386].
CRYBA1 is affected by CGP 52608 [PMID 28238834]; Lactic Acid [PMID 30851411]; Licochalcone B [PMID 33647349]; benzo[a]pyrene [PMID 27901495]; dorsomorphin [PMID 27188386]; gold molecular entity [PMID 34973136]; methylmercury chloride [PMID 28001369]; panobinostat [PMID 26272509, 27188386]; perfluorohexanesulfonic acid [PMID 25812627]; perfluorononanoic acid [PMID 25812627]; perfluorooctanoic acid [PMID 25812627]; rotenone [PMID 29955902]; silicon dioxide [PMID 23806026]; trichostatin A [PMID 24935251]; valproic acid [PMID 23179753, 24935251, 26272509, 27188386, 28001369].
CRYBA1 is in a complex with RORA.